NreC regulon
Macrococcus caseolyticus JCSC5402, RegPrecise 3

Biological process: Nitrate and nitrite respiration
Effector: NreB, sensor histidine kinase (Nitrate, Nitrite)
Regulator family: OmpR
Regulator locus tag: MCCL_0142
Regulog: NreC - Staphylococcaceae
Regulator type: Transcription factor
Regulation mode: activator
Size: 12 genes in 2 operons
Method: comparative genomics reconstruction; positions are relative to the first gene's start codon

Regulated operons:
- nirR-sirA-nasD-nasE-nasF. Site: TATAGGGAAATCCCTATT at -118 (score 5.5). Genes: nirR (MCCL_1342): conserved protein, iron chelatase like; sirA (MCCL_1341): syroheme synthase; nasD (MCCL_1340): assimilatory nitrite reductase, large subunit; nasE (MCCL_1339): assimilatory nitrite reductase, small subunit; nasF (MCCL_1338): uroporphyrin-III C-methyltransferase.
- narG-narH-narJ-narI-nreA-nreB-nreC. Site: TTTAGGACATTCCCCAAT at -85 (score 5.4). Genes: narG (MCCL_0136): respiratory nitrate reductase alpha chain; narH (MCCL_0137): respiratory nitrate reductase beta chain; narJ (MCCL_0138): respiratory nitrate reductase molybdenum cofactor assembly chaperone; narI (MCCL_0139): respiratory nitrate reductase gamma chain; nreA (MCCL_0140): nitrate reduction control protein, certain function is unclear; nreB (MCCL_0141): nitrate respiration regulation two-component system, sensor histidine kinase; nreC (MCCL_0142): nitrate respiration regulation two-component system, response regulator.
